Reaction: NAD(P) (MNXM137) + (S)-2,3,4,5-tetrahydrodipicolinate (MNXM480) = NAD(P)H (MNXM162231) + (S)-2,3-dihydrodipicolinate (MNXM807)
Not balanced or not checked.
Compounds:
- NAD(P) (MNXM137; metacycM:NAD-P-OR-NOP), C21H25N7O14P2*, charge -1, SMILES [*]O[C@@H]1[C@H](O)[C@@H](COP(=O)([O-])OP(=O)([O-])OC[C@H]2O[C@@H]([N+]3=CC=CC(C(N)=O)=C3)[C@H](O)[C@@H]2O)O[C@H]1N1C=NC2=C(N)N=CN=C21
- (S)-2,3,4,5-tetrahydrodipicolinate (MNXM480; chebi:16845), C7H7NO4, charge -2, SMILES O=C([O-])C1=N[C@H](C(=O)[O-])CCC1
- NAD(P)H (MNXM162231; metacycM:NADH-P-OR-NOP), C21H26N7O14P2*, charge -2, SMILES [*]O[C@@H]1[C@H](O)[C@@H](COP(=O)([O-])OP(=O)([O-])OC[C@H]2O[C@@H](N3C=CCC(C(N)=O)=C3)[C@H](O)[C@@H]2O)O[C@H]1N1C=NC2=C1N=CN=C2N
- (S)-2,3-dihydrodipicolinate (MNXM807; chebi:30620), C7H5NO4, charge -2, SMILES O=C([O-])C1=N[C@H](C(=O)[O-])CC=C1

The same reaction in each source database:
- ModelSEED: tetrahydrodipicolinate + NAD-P-OR-NOP = H+ + Dihydrodipicolinate + NADH-P-OR-NOP

Names: dihydrodipicolinate reductase; (S)-2,3,4,5-tetrahydropyridine-2,6-dicarboxylate:NAD(P)+ oxidoreductase; 2,3,4,5-tetrahydrodipicolinate:NAD(P)+ oxidoreductase; DIHYDROPICRED-RXN.c; dihydrodipicolinic acid reductase; DIHYDROPICRED-RXN.d
EC numbers: 1.3.1.26 (Transferred entry: 1.17.1.8)
Source identifiers: ModelSEED rxn19543, ModelSEED rxn27814
MetaNetX MNXR175405
